COX5B (SGD:S000001373)
GO-CAM causal activity model. Organism: Saccharomyces cerevisiae S288C.

Annotated activities:
- COX5B acts in mitochondrial electron transport, cytochrome c to oxygen [direct assay: PMID 1331058]
Other statements:
- COX5B (contributes to cytochrome-c oxidase activity) [mutant phenotype: PMID 2986105]
- COX5B (contributes to nitrite reductase (NO-forming) activity) [mutant phenotype: PMID 18388202]
- COX5B (located in mitochondrion) [high throughput direct assay: PMID 16823961]
- COX5B (part of respiratory chain complex IV) [direct assay: PMID 2986105]